Ortholog: osteoclast-associated immunoglobulin-like receptor
KEGG ortholog K14377
Symbol: OSCAR

Pathways:
* Osteoclast differentiation (map04380)

Genes in model organisms:
* Homo sapiens (human): OSCAR
* Mus musculus (house mouse): Oscar
* Rattus norvegicus (rat): Oscar

References:
* Kim N et al. A novel member of the leukocyte receptor complex regulates osteoclast differentiation. J Exp Med 195:201-9 (2002) doi:10.1084/jem.20011681
